Pathway figure: Schematic diagram describing the mechanism in the inhibitory effect of PQS on NR inflammatory injury
Paper: Panax quinquefolius L. Saponins Protect Myocardial Ischemia Reperfusion No-Reflow Through Inhibiting the Activation of NLRP3 Inflammasome via TLR4/MyD88/NF-κB Signaling Pathway. Ping Yu, et al. Front Pharmacol. 2020;11:607813. PMC7898550, FIGURE 9
Possible Homo sapiens genes, matched automatically to the figure's text: TLR4, NLRP3, MYD88, PSD
